Pathway figure: Effects of graded levels of calorie restriction: XI. Evaluation of the main hypotheses underpinning the life extension effects of CR using the hepatic transcriptome
Paper: The effects of graded levels of calorie restriction: XI. Evaluation of the main hypotheses underpinning the life extension effects of CR using the hepatic transcriptome. Davina Derous, et al. Aging (Albany NY). 2017 Jul;9(7):1770-1804. PMC5559174, F4
Candidate Homo sapiens genes, from OCR of the figure and alias matching: CPS1, CYCS, SDHA, TUBA1A, PPID, RARB, TUBA1C, SIRT2, SIRT3, SIRT7, TLE1, HCRTR2, TUBA1B, RARA, IDE, ACADL, NDUFA9, BAS, TP53, SIRT4, FOXO3, CTNNB1, SLC25A6, PPARG, XRCC6, SIRT1, E2F1, TSC2, DCP2, RB1, RBL2, RBL1, HIF1A, HSF1, PARP1

Caption: The normalized counts for each gene were correlated with the increase in calorie restriction (CR) level by Pearson correlation method. The pathway is colored based on a cut-off of an absolute correlation coefficient higher than 0.3. Red indicates a positive correlation with increasing CR level while green indicates a negative correlation.
